Reaction: oNADP+ + Pteridine reductase <-> inactivated Pteridine reductase (SABIO-RK)

Leishmania tarentolae: pteridine reductase (EC 1.5.1.33), PTR1 (P42556). Source: Mutant PTR1 proteins from Leishmania tarentolae: comparative kinetic properties and active-site labeling (PMID 10415124).
  - oNADP+ + Pteridine reductase => inactivated Pteridine reductase; rate law Inhibition; recombinant; pH 7.5, 25 °C; Ki(oNADP+) 0.00078 M, concentration(oNADP+) 0 to 0.0008 M, concentration(unknown compound) 0.32 mg/ml, rate const. 0.0025 s^-1